SynGO synapse annotation of Atm
Organism: Mus musculus
Type: Gene Ontology causal activity model
Rationale: Figure 8: STORM super-resolution microscopy of cortical neuron cultures labeled for anti-ATM and anti-VAMP2 showed ATM was localized to synaptic vesicles. Further validations for presynaptic (and not postsynaptic) localization include labeling for presynaptic Piccolo and postsynaptic Homer1. "The colocalization of the two proteins clearly shows that the structures identified by the ATM are synaptic vesicles. By creating intensity histograms from the STORM images (Fig. 8D), we found that over 90% of the VAMP2 labeling formed a double-peak distribution, with the peaks separated by about 40 nm, the diameter of a synaptic vesicle. ATM labeling was consistently found attached, and in some cases overlapping, with the VAMP2 labeling (Fig. 8D).". Experimental description: M&M: "Cortical neuron culture. E16 wild-type mouse cortex was digested" antibody: anti-ATM primary antibody [2C1(1A1), ab78; Abcam]
Gene products: Atm

Annotated activities:
1. activity of Atm [cell-based assay, immunodetection assay, super-resolution microscopy: PMID 27075534]
   occurs in: extrinsic component of synaptic vesicle membrane (part of cerebral cortex) [PMID 27075534]